Regulon: rpsD regulon
Species: Bacillus subtilis subsp. subtilis str. 168
Database: Abasy Atlas
Regulator gene: BSU29660, ribosomal protein S4 (BS4)

Repressed targets (1):
- rpsD (BSU29660), 30S ribosomal protein S4: weak evidence
